NMDA receptor complex, GluN1-GluN2B
Organism: Rattus norvegicus
Complex Portal accession: CPX-284
Also called: N-methyl-D-aspartate receptor complex, GluN1-GluN2B; Glutamate NMDA receptor; GRIN1/GRIN2B; NMDA receptor complex, GluN1/2B
Assembly: Heterotetramer

Voltage-gated ion channel of the ionotrophic glutamate receptor (iGluR) family that is characterised by high calcium permeability and very slow deactivation. Activated by simultaneous binding of glycine to GluN1 and L-glutamate to GluN2. Blocked by physiological concentrations of extracellular magnesium which is released by membrane depolarization. Predominantly post-synaptic receptor that mediates mostly the late/slow phase of the majority of the fast excitatory neurotransmission in the mammalian brain where it plays a key role in synaptic plasticity, synaptogenesis, excitotoxicity, memory acquisition and learning. Combinations of different receptor isoforms and their splice variants result in formation of ion channels with distinct spatiotemporal expression patterns and pharmacological and electrophysiological properties. Replacement of one or more subunits with GluN3A (Q9R1M7) or GluN3B (Q8VHN2) subunits results in relatively Ca2+-impermeable cation channels that are resistant to Mg2+.

Properties: Obligate heterotetramer formed around a central pore, with distinct domains that are arranged in parallel for all subunits. Topology of the N1/N2 units probably of 1-2-1-2 arrangement but some experiments suggest 1-1-2-2 arrangement. The GluN1 subunits occupy a proximal position, closer to the central axis of the channel pore than that of GluN2/N3 subunits. GluN1 and GluN3 bind allosteric activators glycine or D-serine and GluN2 binds allosteric activators L-glutamate or NMDA at the extracellular ligand-binding domain formed by the N1-N2/N3 heterodimers. NMDA mimicks the action of glutamate, specifically binds to GluN2 subunits and regulates the NMDA-type iGlu receptors only. Polyamines act as allosteric modulators by binding to the extracellular n-terminal domain (NTD). Zn2+ acts as an allosteric inhibitor by binding to the bilobed cleft of the NTD. H+ also acts as an allosteric inhibitor but its binding site remains uncertain. Mg2+ binds the "GluN2 S/L site" of the transmembrane domain.

Gene Ontology: N-methyl-D-aspartate selective glutamate receptor activity (GO:0004972); postsynaptic membrane (GO:0045211); extracellular-glutamate-gated ion channel activity (GO:0005234); glycine binding (GO:0016594); glutamate binding (GO:0016595); calcium ion binding (GO:0005509); ionotropic glutamate receptor signaling pathway (GO:0035235); regulation of neuronal synaptic plasticity (GO:0048168); positive regulation of synaptic transmission, glutamatergic (GO:0051968); positive regulation of excitatory postsynaptic membrane potential (GO:2000463); N-methyl-D-aspartate selective glutamate receptor complex (GO:0017146); plasma membrane (GO:0005886); cation transmembrane transport (GO:0098655); regulation of cation transmembrane transport (GO:1904062); zinc ion binding (GO:0008270); proton binding (GO:1901691); magnesium ion binding (GO:0000287); voltage-gated cation channel activity (GO:0022843)

Components:
Grin1 (Glutamate receptor ionotropic, NMDA 1, UniProt P35439), 2 copies
Grin2b (Glutamate receptor ionotropic, NMDA 2B, UniProt Q00960), 2 copies

Ligands: glycine (CHEBI:15428); L-glutamic acid (L-glutamate, CHEBI:16015); N-methyl-D-aspartic acid (NMDA, CHEBI:31882); D-serine (CHEBI:16523); calcium ion (Ca2+, CHEBI:29108)
Antagonists: magnesium ion (Mg2+, CHEBI:18420); zinc ion (Zn2+, CHEBI:29105); proton (H+, CHEBI:24636)
PDB structures: 6whw, 6whx, 6whu, 6whr, 6wht, 5fxh, 6whs, 6whv, 6why, 5fxj, 5fxg, 9are, 5fxk, 5fxi, 7sac, 9ari, 9arh, 7saa, 9arg, 7sad, 9arf, 6wi0, 7sab, 6cna, 6wi1, 3qel, 3qem, 4pe5
EMDB maps: EMD-21678, EMD-21676, EMD-21673, EMD-21679, EMD-21675, EMD-21674, EMD-3353, EMD-21677, EMD-3352, EMD-3355, EMD-3356, EMD-3354, EMD-24948, EMD-43783, EMD-43779, EMD-43782, EMD-43781, EMD-24949, EMD-43780, EMD-24946, EMD-24947, EMD-7529, EMD-21682, EMD-21681
Evidence: physical interaction evidence used in manual assertion (ECO:0000353); intact:EBI-8685988
References: PMID 22246434, PMID 18184566, PMID 25556790, PMID 19793963, PMID 26282925, PMID 24876489, PMID 24386575